Candidate Homo sapiens genes, from OCR of the figure and alias matching: NR1H2, CHEK2, CHEK1, ATR, ATM

Caption: Responses of mammalian cells to DPCs. DPCs induce fork stalling and rapidly activate the ATR damage response pathway. Subsequently, forks stalled at DPCs undergo breakage, initiating HR that reestablishes replication forks. It is not clear whether the ATM damage response pathway is activated by fork breakage (DSBs) or ATR. Neither NER nor NER coupled with the proteasomal degradation of CLPs participates in the repair of DPCs. DSBs resulting from fork breakage are not repaired by NHEJ.
Paper: Homologous Recombination but Not Nucleotide Excision Repair Plays a Pivotal Role in Tolerance of DNA-Protein Cross-links in Mammalian Cells. Toshiaki Nakano, et al. J Biol Chem. 2009 Oct 2;284(40):27065-27076. PMC2785636, F7
Pathway figure: Responses of mammalian cells to DPCs
